wogonoside
Homo sapiens, Comparative Toxicogenomics Database, MeSH C473995

Wogonoside results in decreased expression of protein:
- BCL2L1, CCND1, MCL1 (PMID 27941168)

Interactions in context:
- STAT3 inhibits the reaction [wogonoside results in decreased expression of BCL2L1 protein] (PMID 27941168)
- STAT3 inhibits the reaction [wogonoside results in decreased expression of CCND1 protein] (PMID 27941168)
- wogonoside inhibits the reaction [lipopolysaccharide, E coli O55-B5 results in increased phosphorylation of MAPK1 protein] (PMID 19428938)
- wogonoside inhibits the reaction [lipopolysaccharide, E coli O55-B5 results in increased phosphorylation of MAPK3 protein] (PMID 19428938)
- STAT3 inhibits the reaction [wogonoside results in decreased expression of MCL1 protein] (PMID 27941168)
- wogonoside results in decreased phosphorylation of and results in decreased activity of STAT3 protein (PMID 27941168)
- wogonoside inhibits the reaction [lipopolysaccharide, E coli O55-B5 results in increased expression of TLR4 protein] (PMID 19428938)

Effects on cell and tissue processes:
- wogonoside results in increased negative regulation of cell cycle, in Jurkat Cells (PMID 27941168)
- STAT3 inhibits the reaction [wogonoside results in increased positive regulation of apoptotic process], in Jurkat Cells (PMID 27941168)
- wogonoside results in increased positive regulation of apoptotic process, in Jurkat Cells (PMID 27941168)
